Organism: Mus musculus
Source: TRRUST v2
Content: regulatory links found by sentence-based text mining and checked by hand

Activated targets (5):
- Acss2 (acyl-CoA synthetase short-chain family member 2): PMID 11435428, 11739104
- Cdkn1a (cyclin dependent kinase inhibitor 1A): PMID 16199872
- Mvk (mevalonate kinase): PMID 17300749
- Npc1 (NPC intracellular cholesterol transporter 1): PMID 18272928
- Pcsk9 (proprotein convertase subtilisin/kexin type 9): PMID 17921436, 22992388

Repressed targets (2):
- Cyp3a11 (cytochrome P450, family 3, subfamily a, polypeptide 11): PMID 20926756
- Hnf4a (hepatic nuclear factor 4, alpha): PMID 19179483

Targets, direction not stated (5):
- Fabp6 (fatty acid binding protein 6): PMID 11684682
- Hmgcr (3-hydroxy-3-methylglutaryl-Coenzyme A reductase): PMID 19095962
- Hmgcs1 (3-hydroxy-3-methylglutaryl-Coenzyme A synthase 1): PMID 23709690
- Hmox1 (heme oxygenase 1): PMID 17452746
- Srd5a2 (steroid 5 alpha-reductase 2): PMID 19500568

Transcription factor: Srebf2 (sterol regulatory element binding factor 2)
